vcana (ZFIN:ZDB-GENE-011023-1)
GO-CAM causal activity model. Organism: Danio rerio.

Annotated activities:
- vcana acts causally upstream of or within regulation of glomerular filtration [mutant phenotype: PMID 27941332]
- vcana acts causally upstream of or within pronephric glomerulus morphogenesis [mutant phenotype: PMID 27941332]
- vcana acts causally upstream of or within endocardial cushion morphogenesis [mutant phenotype: PMID 22227723]